Ortholog: P2Y purinoceptor 8
KEGG ortholog K08386
Symbol: P2RY8

[Pathways]
- Neuroactive ligand-receptor interaction (map04080)

[Functional classification]
- KEGG Orthology (KO) > Brite Hierarchies > Protein families: signaling and cellular processes > G protein-coupled receptors
- G protein-coupled receptors > Rhodopsin family > Base and nucleoside > Purine / pyrimidine

[Genes in model organisms]
- Homo sapiens (human): P2RY8
- Danio rerio (zebrafish): p2ry8

[Cross-references]
- GO: 0045028

[References]
- Fujiwara S et al. Transforming activity of purinergic receptor P2Y, G protein coupled, 8 revealed by retroviral expression screening. Leuk Lymphoma 48:978-86 (2007) PMID:17487742
